One subsystem of iBWG_1329, a genome-scale metabolic model of Escherichia coli BW2952: 271 reactions and 7 genes (part 2 of 2).

137. D-galactarte transport via diffusion (extracellular to periplasm)
   D-Galactarate [extracellular space] ⇌ D-Galactarate [periplasm]
   Genes: BWG_RS01230 or BWG_RS04355 or BWG_RS06685 or BWG_RS10995
   Rhea 28478, 28480; MetaNetX MNXR99963

138. Mannitol transport via diffusion (extracellular to periplasm)
   D-Mannitol [extracellular space] ⇌ D-Mannitol [periplasm]
   Genes: BWG_RS01230 or BWG_RS04355 or BWG_RS06685 or BWG_RS10995
   MetaNetX MNXR101678

139. D-glucose 1-phosphate transport via diffusion
   D-Glucose 1-phosphate [extracellular space] ⇌ D-Glucose 1-phosphate [periplasm]
   Genes: BWG_RS01230 or BWG_RS04355 or BWG_RS06685 or BWG_RS10995
   MetaNetX MNXR99849

140. L-methionine S-oxide diffusion (extracellular)
   L-Methionine Sulfoxide [extracellular space] ⇌ L-Methionine Sulfoxide [periplasm]
   Genes: BWG_RS01230 or BWG_RS04355 or BWG_RS06685 or BWG_RS10995
   MetaNetX MNXR101483

141. L-methionine R-oxide diffusion (extracellular)
   L-methionine-R-sulfoxide [extracellular space] ⇌ L-methionine-R-sulfoxide [periplasm]
   Genes: BWG_RS01230 or BWG_RS04355 or BWG_RS06685 or BWG_RS10995
   MetaNetX MNXR138593

142. Selenate transport via diffusion (extracellular to periplasm)
   Selenate [extracellular space] ⇌ Selenate [periplasm]
   Genes: BWG_RS06685 or BWG_RS04355 or BWG_RS10995 or BWG_RS01230
   Rhea 34889, 34887; MetaNetX MNXR104327

143. Manganese (Mn+2) transport via diffusion (extracellular to periplasm)
   Manganese [extracellular space] ⇌ Manganese [periplasm]
   Genes: BWG_RS01230 or BWG_RS04355 or BWG_RS06685 or BWG_RS10995
   Rhea 28702, 28699; MetaNetX MNXR101670

144. Ribose transport via diffusion (extracellular to periplasm)
   D-Ribose [extracellular space] ⇌ D-Ribose [periplasm]
   Genes: BWG_RS01230 or BWG_RS04355 or BWG_RS06685 or BWG_RS10995
   MetaNetX MNXR104036

145. L-rhamnose transport via diffusion (extracellular to periplasm)
   L-Rhamnose [extracellular space] ⇌ L-Rhamnose [periplasm]
   Genes: BWG_RS10995 or BWG_RS01230 or BWG_RS04355 or BWG_RS06685
   Rhea 34995, 34998; MetaNetX MNXR104042

146. Galactitol transport via diffusion (extracellular to periplasm)
   Galactitol [extracellular space] ⇌ Galactitol [periplasm]
   Genes: BWG_RS01230 or BWG_RS04355 or BWG_RS06685 or BWG_RS10995
   Rhea 33146, 33144; MetaNetX MNXR100019

147. L-methionine transport via diffusion (extracellular to periplasm)
   L-Methionine [extracellular space] ⇌ L-Methionine [periplasm]
   Genes: BWG_RS01230 or BWG_RS04355 or BWG_RS06685 or BWG_RS10995
   MetaNetX MNXR101493

148. D-galacturonate transport via diffusion (extracellular to periplasm)
   D-Galacturonate [extracellular space] ⇌ D-Galacturonate [periplasm]
   Genes: BWG_RS01230 or BWG_RS04355 or BWG_RS06685 or BWG_RS10995
   MetaNetX MNXR100021

149. Molybdate transport via diffusion (extracellular to periplasm)
   Molybdate [extracellular space] ⇌ Molybdate [periplasm]
   Genes: BWG_RS01230 or BWG_RS04355 or BWG_RS06685 or BWG_RS10995
   Rhea 34909, 34907; MetaNetX MNXR101690

150. Cadmium (Cd+2) transport via diffusion (extracellular to periplasm)
   Cadmium [extracellular space] ⇌ Cadmium [periplasm]
   Genes: BWG_RS01230 or BWG_RS04355 or BWG_RS06685 or BWG_RS10995
   Rhea 28709, 28708; MetaNetX MNXR96499

151. Magnesium (Mg+2) transport via diffusion (extracellular to periplasm)
   Magnesium [extracellular space] ⇌ Magnesium [periplasm]
   Genes: BWG_RS01230 or BWG_RS04355 or BWG_RS06685 or BWG_RS10995
   Rhea 29827, 29828; MetaNetX MNXR101507

152. Glycero-3-phosphocholine transport via diffusion (extracellular to periplasm)
   Sn-Glycero-3-phosphocholine [extracellular space] ⇌ Sn-Glycero-3-phosphocholine [periplasm]
   Genes: BWG_RS01230 or BWG_RS04355 or BWG_RS06685 or BWG_RS10995
   Rhea 32912, 32911; MetaNetX MNXR99874

153. L-aspartate transport via diffusion (extracellular to periplasm)
   L-Aspartate [extracellular space] ⇌ L-Aspartate [periplasm]
   Genes: BWG_RS01230 or BWG_RS04355 or BWG_RS06685 or BWG_RS10995
   MetaNetX MNXR96107

154. Minocycline transport via diffusion (extracellular to periplasm)
   Minocycline [extracellular space] ⇌ Minocycline [periplasm]
   Genes: BWG_RS06685 or BWG_RS10995 or BWG_RS04355 or BWG_RS01230
   Rhea 35168, 35167; MetaNetX MNXR101582

155. D-galactose transport via diffusion (extracellular to periplasm)
   D-Galactose [extracellular space] ⇌ D-Galactose [periplasm]
   Genes: BWG_RS01230 or BWG_RS04355 or BWG_RS06685 or BWG_RS10995
   Rhea 34918, 34917; MetaNetX MNXR100025

156. D-glucosamine 6-phosphate transport via diffusion (extracellular to periplasm)
   D-Glucosamine 6-phosphate [extracellular space] ⇌ D-Glucosamine 6-phosphate [periplasm]
   Genes: BWG_RS01230 or BWG_RS04355 or BWG_RS06685 or BWG_RS10995
   MetaNetX MNXR100031

157. Glycero-3-phosphoethanolamine transport via diffusion (extracellular to periplasm)
   Sn-Glycero-3-phosphoethanolamine [extracellular space] ⇌ Sn-Glycero-3-phosphoethanolamine [periplasm]
   Genes: BWG_RS04355 or BWG_RS06685 or BWG_RS10995 or BWG_RS01230
   MetaNetX MNXR99884

158. Glycerophoglycerol transport via diffusion (extracellular to periplasm)
   Glycerophosphoglycerol [extracellular space] ⇌ Glycerophosphoglycerol [periplasm]
   Genes: BWG_RS01230 or BWG_RS04355 or BWG_RS06685 or BWG_RS10995
   MetaNetX MNXR99886

159. Glycero-3-phospho-1-inositol transport via diffusion (extracellular to periplasm)
   Sn-Glycero-3-phospho-1-inositol [extracellular space] ⇌ Sn-Glycero-3-phospho-1-inositol [periplasm]
   Genes: BWG_RS01230 or BWG_RS04355 or BWG_RS06685 or BWG_RS10995
   Rhea 32918, 32917; MetaNetX MNXR99888

160. L-serine transport via diffusion (extracellular to periplasm)
   L-Serine [extracellular space] ⇌ L-Serine [periplasm]
   Genes: BWG_RS01230 or BWG_RS04355 or BWG_RS06685 or BWG_RS10995
   Rhea 35033, 35034; MetaNetX MNXR104354

161. D-glucosamine transport via diffusion (extracellular to periplasm)
   D-Glucosamine [extracellular space] ⇌ D-Glucosamine [periplasm]
   Genes: BWG_RS01230 or BWG_RS04355 or BWG_RS06685 or BWG_RS10995
   MetaNetX MNXR100035

162. Gamma-butyrobetaine transport via diffusion (extracellular to periplasm)
   Gamma-butyrobetaine [extracellular space] ⇌ Gamma-butyrobetaine [periplasm]
   Genes: BWG_RS01230 or BWG_RS04355 or BWG_RS06685 or BWG_RS10995
   Rhea 32838, 32837; MetaNetX MNXR100053

163. Methanesulfonate transport via diffusion (extracellular to periplasm)
   Methanesulfonate [extracellular space] ⇌ Methanesulfonate [periplasm]
   Genes: BWG_RS01230 or BWG_RS04355 or BWG_RS06685 or BWG_RS10995
   MetaNetX MNXR101742

164. Beta-alanine transport via diffusion (extracellular to periplasm)
   Beta-Alanine [extracellular space] ⇌ Beta-Alanine [periplasm]
   Genes: BWG_RS01230 or BWG_RS04355 or BWG_RS06685 or BWG_RS10995
   MetaNetX MNXR95682

165. Glycerophosphserine transport via diffusion (extracellular to periplasm)
   Glycerophosphoserine [extracellular space] ⇌ Glycerophosphoserine [periplasm]
   Genes: BWG_RS01230 or BWG_RS04355 or BWG_RS06685 or BWG_RS10995
   MetaNetX MNXR99893

166. Biotin transport via diffusion (extracellular to periplasm)
   Biotin [extracellular space] ⇌ Biotin [periplasm]
   Genes: BWG_RS10995 or BWG_RS06685 or BWG_RS01230 or BWG_RS04355
   Rhea 28459, 28461; MetaNetX MNXR96333

167. Glucose 6-phosphate transport via diffusion (extracellular to periplasm)
   D-Glucose 6-phosphate [extracellular space] ⇌ D-Glucose 6-phosphate [periplasm]
   Genes: BWG_RS01230 or BWG_RS04355 or BWG_RS06685 or BWG_RS10995
   MetaNetX MNXR99915

168. Shikimate transport via diffusion (extracellular to periplasm)
   Shikimate [extracellular space] ⇌ Shikimate [periplasm]
   Genes: BWG_RS01230 or BWG_RS04355 or BWG_RS06685 or BWG_RS10995
   MetaNetX MNXR104394

169. GDP transport via diffusion (extracellular to periplasm)
   GDP [extracellular space] ⇌ GDP [periplasm]
   Genes: BWG_RS06685 or BWG_RS10995 or BWG_RS04355 or BWG_RS01230
   MetaNetX MNXR100096

170. Selenite transport via diffusion (extracellular to periplasm)
   Selenite [extracellular space] ⇌ Selenite [periplasm]
   Genes: BWG_RS06685 or BWG_RS04355 or BWG_RS10995 or BWG_RS01230
   Rhea 34894, 34891; MetaNetX MNXR104325

171. L-Cysteinylglycine transport via diffusion (extracellular to periplasm)
   Cys Gly [extracellular space] ⇌ Cys Gly [periplasm]
   Genes: BWG_RS01230 or BWG_RS04355 or BWG_RS06685 or BWG_RS10995
   MetaNetX MNXR96658

172. SO2 transport via diffusion (extracellular to periplasm)
   Sulfur dioxide [extracellular space] ⇌ Sulfur dioxide [periplasm]
   Genes: BWG_RS01230 or BWG_RS04355 or BWG_RS06685 or BWG_RS10995
   MetaNetX MNXR104456

173. Nitrious oxide transport via diffusion (extracellular to periplasm)
   Nitrous oxide [extracellular space] ⇌ Nitrous oxide [periplasm]
   Genes: BWG_RS01230 or BWG_RS04355 or BWG_RS06685 or BWG_RS10995
   MetaNetX MNXR101797

174. Butanesulfonate transport via diffusion (extracellular to periplasm)
   Butanesulfonate [extracellular space] ⇌ Butanesulfonate [periplasm]
   Genes: BWG_RS01230 or BWG_RS04355 or BWG_RS06685 or BWG_RS10995
   MetaNetX MNXR96351

175. D-galactose 1-phosphate transport via diffusion (extracellular to periplasm)
   Alpha-D-Galactose 1-phosphate [extracellular space] ⇌ Alpha-D-Galactose 1-phosphate [periplasm]
   Genes: BWG_RS01230 or BWG_RS04355 or BWG_RS06685 or BWG_RS10995
   MetaNetX MNXR99923

176. Butyrate transport via diffusion (extracellular to periplasm)
   Butyrate (n-C4:0) [extracellular space] ⇌ Butyrate (n-C4:0) [periplasm]
   Genes: BWG_RS01230 or BWG_RS04355 or BWG_RS06685 or BWG_RS10995
   MetaNetX MNXR96352

177. Beta D-galactose transport via diffusion (extracellular to periplasm)
   Beta D-Galactose [extracellular space] ⇌ Beta D-Galactose [periplasm]
   Genes: BWG_RS01230 or BWG_RS04355 or BWG_RS06685 or BWG_RS10995
   MetaNetX MNXR99953

178. Choline transport via diffusion (extracellular to periplasm)
   Choline [extracellular space] ⇌ Choline [periplasm]
   Genes: BWG_RS01230 or BWG_RS04355 or BWG_RS06685 or BWG_RS10995
   Rhea 32753, 32754; MetaNetX MNXR96693

179. Sulfite transport via diffusion (extracellular to periplasm)
   Sulfite [extracellular space] ⇌ Sulfite [periplasm]
   Genes: BWG_RS01230 or BWG_RS04355 or BWG_RS06685 or BWG_RS10995
   MetaNetX MNXR104460

180. Chloride (Cl-1) transport via diffusion (extracellular to periplasm)
   Chloride [extracellular space] ⇌ Chloride [periplasm]
   Genes: BWG_RS01230 or BWG_RS04355 or BWG_RS06685 or BWG_RS10995
   Rhea 29823, 29824; MetaNetX MNXR96797

181. Nicotinic acid transport via diffusion (extracellular to periplasm)
   Nicotinate [extracellular space] ⇌ Nicotinate [periplasm]
   Genes: BWG_RS01230 or BWG_RS04355 or BWG_RS06685 or BWG_RS10995
   MetaNetX MNXR101808

182. Sulfate transport via diffusion (extracellular to periplasm)
   Sulfate [extracellular space] ⇌ Sulfate [periplasm]
   Genes: BWG_RS01230 or BWG_RS04355 or BWG_RS06685 or BWG_RS10995
   Rhea 34983, 34984; MetaNetX MNXR104469

183. Chitobiose transport via diffusion (extracellular to periplasm)
   N,N'-diacetylchitobiose [extracellular space] ⇌ N,N'-diacetylchitobiose [periplasm]
   Genes: BWG_RS10995 or BWG_RS04355 or BWG_RS06685 or BWG_RS01230
   MetaNetX MNXR138171

184. Spermidine transport via diffusion (extracellular to periplasm)
   Spermidine [extracellular space] ⇌ Spermidine [periplasm]
   Genes: BWG_RS01230 or BWG_RS04355 or BWG_RS06685 or BWG_RS10995
   Rhea 35040, 35039; MetaNetX MNXR104495

185. Sulfoaceate transport via diffusion (extracellular to periplasm)
   Sulfoacetate [extracellular space] ⇌ Sulfoacetate [periplasm]
   Genes: BWG_RS06685 or BWG_RS10995 or BWG_RS01230 or BWG_RS04355
   MetaNetX MNXR104646

186. CMP transport via diffusion (extracellular to periplasm)
   CMP [extracellular space] ⇌ CMP [periplasm]
   Genes: BWG_RS01230 or BWG_RS04355 or BWG_RS06685 or BWG_RS10995
   MetaNetX MNXR96806

187. Chloramphenicol transport via diffusion (extracellular to periplasm)
   Chloramphenicol [extracellular space] ⇌ Chloramphenicol [periplasm]
   Genes: BWG_RS06685 or BWG_RS10995 or BWG_RS04355 or BWG_RS01230
   Rhea 35288, 35290; MetaNetX MNXR96808

188. D-gluconate transport via diffusion (extracellular to periplasm)
   D-Gluconate [extracellular space] ⇌ D-Gluconate [periplasm]
   Genes: BWG_RS01230 or BWG_RS04355 or BWG_RS06685 or BWG_RS10995
   MetaNetX MNXR100210

189. CO2 transport via diffusion (extracellular to periplasm)
   CO2 [extracellular space] ⇌ CO2 [periplasm]
   Genes: BWG_RS01230 or BWG_RS04355 or BWG_RS06685 or BWG_RS10995
   MetaNetX MNXR96810

190. L-glutamine transport via diffusion (extracellular to periplasm)
   L-Glutamine [extracellular space] ⇌ L-Glutamine [periplasm]
   Genes: BWG_RS01230 or BWG_RS04355 or BWG_RS06685 or BWG_RS10995
   MetaNetX MNXR100259

191. Citrate transport via diffusion (extracellular to periplasm)
   Citrate [extracellular space] ⇌ Citrate [periplasm]
   Genes: BWG_RS01230 or BWG_RS04355 or BWG_RS06685 or BWG_RS10995
   Rhea 33184, 33186; MetaNetX MNXR96756

192. D-glucarate transport via diffusion (extracellular to periplasm)
   D-Glucarate [extracellular space] ⇌ D-Glucarate [periplasm]
   Genes: BWG_RS01230 or BWG_RS04355 or BWG_RS06685 or BWG_RS10995
   Rhea 28477, 28476; MetaNetX MNXR100222

193. D-glucuronate 1-phosphate transport via diffusion (extracellular to periplasm)
   D-Glucuronate 1-phosphate [extracellular space] ⇌ D-Glucuronate 1-phosphate [periplasm]
   Genes: BWG_RS01230 or BWG_RS04355 or BWG_RS06685 or BWG_RS10995
   MetaNetX MNXR100231

194. Succinate transport via diffusion (extracellular to periplasm)
   Succinate [extracellular space] ⇌ Succinate [periplasm]
   Genes: BWG_RS01230 or BWG_RS04355 or BWG_RS06685 or BWG_RS10995
   MetaNetX MNXR104619

195. Ammonia transport via diffusion (extracellular to periplasm)
   Ammonium [extracellular space] ⇌ Ammonium [periplasm]
   Genes: BWG_RS01230 or BWG_RS04355 or BWG_RS06685 or BWG_RS10995
   Rhea 28749, 28748; MetaNetX MNXR101950

196. D-tartrate transport via diffusion (extracellular to periplasm)
   D-tartrate [extracellular space] ⇌ D-tartrate [periplasm]
   Genes: BWG_RS06685 or BWG_RS10995 or BWG_RS01230 or BWG_RS04355
   Rhea 35199, 35200; MetaNetX MNXR104722

197. Cobalt (Co+2) transport via diffusion (extracellular to periplasm)
   Co2+ [extracellular space] ⇌ Co2+ [periplasm]
   Genes: BWG_RS01230 or BWG_RS04355 or BWG_RS06685 or BWG_RS10995
   Rhea 28579, 28580; MetaNetX MNXR96821

198. D-glucuronat transport via diffusion (extracellular to periplasm)
   D-Glucuronate [extracellular space] ⇌ D-Glucuronate [periplasm]
   Genes: BWG_RS01230 or BWG_RS04355 or BWG_RS06685 or BWG_RS10995
   MetaNetX MNXR100235

199. Nickel transport via diffusion (extracellular to periplasm)
   Nickel [extracellular space] ⇌ Nickel [periplasm]
   Genes: BWG_RS01230 or BWG_RS04355 or BWG_RS06685 or BWG_RS10995
   Rhea 29833, 29831; MetaNetX MNXR101958

200. Sodium transport via diffusion (extracellular to periplasm)
   Sodium [extracellular space] ⇌ Sodium [periplasm]
   Genes: BWG_RS01230 or BWG_RS04355 or BWG_RS06685 or BWG_RS10995
   Rhea 34963, 34966; MetaNetX MNXR101804

201. Sucrose transport transport via diffusion (extracellular to periplasm)
   Sucrose [extracellular space] ⇌ Sucrose [periplasm]
   Genes: BWG_RS01230 or BWG_RS04355 or BWG_RS06685 or BWG_RS10995
   MetaNetX MNXR104641

202. Tartrate transport via diffusion (extracellular to periplasm)
   L-tartrate [extracellular space] ⇌ L-tartrate [periplasm]
   Genes: BWG_RS01230 or BWG_RS04355 or BWG_RS06685 or BWG_RS10995
   MetaNetX MNXR104724

203. Taurine transport via diffusion (extracellular to periplasm)
   Taurine [extracellular space] ⇌ Taurine [periplasm]
   Genes: BWG_RS01230 or BWG_RS04355 or BWG_RS06685 or BWG_RS10995
   MetaNetX MNXR104733

204. Thiocyanate transport via diffusion (extracellular to periplasm)
   Thiocyanate [extracellular space] ⇌ Thiocyanate [periplasm]
   Genes: BWG_RS01230 or BWG_RS04355 or BWG_RS06685 or BWG_RS10995
   MetaNetX MNXR104749

205. Glucose transport via diffusion (extracellular to periplasm)
   D-Glucose [extracellular space] ⇌ D-Glucose [periplasm]
   Genes: BWG_RS01230 or BWG_RS04355 or BWG_RS06685 or BWG_RS10995
   MetaNetX MNXR100188

206. NMN transport via diffusion (extracellular to periplasm)
   NMN [extracellular space] ⇌ NMN [periplasm]
   Genes: BWG_RS01230 or BWG_RS04355 or BWG_RS06685 or BWG_RS10995
   Rhea 28485, 28483; MetaNetX MNXR101972

207. L-glutamate transport via diffusion (extracellular to periplasm)
   L-Glutamate [extracellular space] ⇌ L-Glutamate [periplasm]
   Genes: BWG_RS01230 or BWG_RS04355 or BWG_RS06685 or BWG_RS10995
   MetaNetX MNXR100301

208. Trimethylamine N-oxide transport via diffusion (extracellular to periplasm)
   Trimethylamine N-oxide [extracellular space] ⇌ Trimethylamine N-oxide [periplasm]
   Genes: BWG_RS01230 or BWG_RS04355 or BWG_RS06685 or BWG_RS10995
   MetaNetX MNXR104882

209. Copper (Cu+1) transport via diffusion (extracellular to periplasm)
   Cu+ [extracellular space] ⇌ Cu+ [periplasm]
   Genes: BWG_RS01230 or BWG_RS04355 or BWG_RS06685 or BWG_RS10995
   MetaNetX MNXR96954

210. Glycine transport via diffusion (extracellular to periplasm)
   Glycine [extracellular space] ⇌ Glycine [periplasm]
   Genes: BWG_RS01230 or BWG_RS04355 or BWG_RS06685 or BWG_RS10995
   MetaNetX MNXR100371

211. Trimethylamine transport via diffusion (extracellular to periplasm)
   Trimethylamine [extracellular space] ⇌ Trimethylamine [periplasm]
   Genes: BWG_RS01230 or BWG_RS04355 or BWG_RS06685 or BWG_RS10995
   MetaNetX MNXR104884

212. Cyanide transport via diffusion (extracellular to periplasm)
   Hydrogen cyanide [extracellular space] ⇌ Hydrogen cyanide [periplasm]
   Genes: BWG_RS01230 or BWG_RS04355 or BWG_RS06685 or BWG_RS10995
   MetaNetX MNXR96957

213. Cyanate transport via diffusion (extracellular to periplasm)
   Cyanate [extracellular space] ⇌ Cyanate [periplasm]
   Genes: BWG_RS01230 or BWG_RS04355 or BWG_RS06685 or BWG_RS10995
   MetaNetX MNXR96963

214. D-cysteine transport via diffusion (extracellular to periplasm)
   D-Cysteine [extracellular space] ⇌ D-Cysteine [periplasm]
   Genes: BWG_RS01230 or BWG_RS04355 or BWG_RS06685 or BWG_RS10995
   MetaNetX MNXR96997

215. Glyceraldehyde transport via diffusion (extracellular to periplasm)
   D-Glyceraldehyde [extracellular space] ⇌ D-Glyceraldehyde [periplasm]
   Genes: BWG_RS01230 or BWG_RS04355 or BWG_RS06685 or BWG_RS10995
   MetaNetX MNXR100311

216. (R)-Propane-1,2-diol transport via diffusion (extracellular to periplasm)
   (R)-Propane-1,2-diol [extracellular space] ⇌ (R)-Propane-1,2-diol [periplasm]
   Genes: BWG_RS01230 or BWG_RS04355 or BWG_RS06685 or BWG_RS10995
   MetaNetX MNXR94683

217. Nitrite transport via diffusion (extracellular to periplasm)
   Nitrite [extracellular space] ⇌ Nitrite [periplasm]
   Genes: BWG_RS01230 or BWG_RS04355 or BWG_RS06685 or BWG_RS10995
   Rhea 28983, 28986; MetaNetX MNXR101912

218. (S)-Propane-1,2-diol transport via diffusion (extracellular to periplasm)
   (S)-Propane-1,2-diol [extracellular space] ⇌ (S)-Propane-1,2-diol [periplasm]
   Genes: BWG_RS01230 or BWG_RS04355 or BWG_RS06685 or BWG_RS10995
   MetaNetX MNXR94684

219. Glycine betaine transport via diffusion (extracellular to periplasm)
   Glycine betaine [extracellular space] ⇌ Glycine betaine [periplasm]
   Genes: BWG_RS01230 or BWG_RS04355 or BWG_RS06685 or BWG_RS10995
   Rhea 28945, 28944; MetaNetX MNXR100317

220. 23cAMP transport via diffusion (extracellular to periplasm)
   2',3'-Cyclic AMP [extracellular space] ⇌ 2',3'-Cyclic AMP [periplasm]
   Genes: BWG_RS01230 or BWG_RS04355 or BWG_RS06685 or BWG_RS10995
   MetaNetX MNXR94718

221. 23cCMP transport via diffusion (extracellular to periplasm)
   2',3'-Cyclic CMP [extracellular space] ⇌ 2',3'-Cyclic CMP [periplasm]
   Genes: BWG_RS01230 or BWG_RS04355 or BWG_RS06685 or BWG_RS10995
   MetaNetX MNXR94720

222. 23cGMP transport via diffusion (extracellular to periplasm)
   2',3'-Cyclic GMP [extracellular space] ⇌ 2',3'-Cyclic GMP [periplasm]
   Genes: BWG_RS01230 or BWG_RS04355 or BWG_RS06685 or BWG_RS10995
   MetaNetX MNXR94721

223. 23cUMP transport via diffusion (extracellular to periplasm)
   2',3'-Cyclic UMP [extracellular space] ⇌ 2',3'-Cyclic UMP [periplasm]
   Genes: BWG_RS01230 or BWG_RS04355 or BWG_RS06685 or BWG_RS10995
   MetaNetX MNXR94726

224. Glycerol-2-phosphate transport via diffusion (extracellular to periplasm)
   Glycerol 2-phosphate [extracellular space] ⇌ Glycerol 2-phosphate [periplasm]
   Genes: BWG_RS10995 or BWG_RS01230 or BWG_RS04355 or BWG_RS06685
   MetaNetX MNXR100319

225. GMP transport via diffusion (extracellular to periplasm)
   GMP [extracellular space] ⇌ GMP [periplasm]
   Genes: BWG_RS06685 or BWG_RS10995 or BWG_RS01230 or BWG_RS04355
   MetaNetX MNXR100386

226. L-cysteine transport via diffusion (extracellular to periplasm)
   L-Cysteine [extracellular space] ⇌ L-Cysteine [periplasm]
   Genes: BWG_RS01230 or BWG_RS04355 or BWG_RS06685 or BWG_RS10995
   Rhea 29655, 29656; MetaNetX MNXR97029

227. Trehalose transport via diffusion (extracellular to periplasm)
   Trehalose [extracellular space] ⇌ Trehalose [periplasm]
   Genes: BWG_RS01230 or BWG_RS04355 or BWG_RS06685 or BWG_RS10995
   Rhea 17631, 17632; MetaNetX MNXR104933

228. L-tryptophan transport via diffusion (extracellular to periplasm)
   L-Tryptophan [extracellular space] ⇌ L-Tryptophan [periplasm]
   Genes: BWG_RS01230 or BWG_RS04355 or BWG_RS06685 or BWG_RS10995
   MetaNetX MNXR104949

229. 2,3-diaminopropionate transport via diffusion
   2,3-diaminopropionate [extracellular space] ⇌ 2,3-diaminopropionate [periplasm]
   Genes: BWG_RS01230 or BWG_RS04355 or BWG_RS06685 or BWG_RS10995
   MetaNetX MNXR94728

230. D-carnitine transport via diffusion (extracellular to periplasm)
   D-Carnitine [extracellular space] ⇌ D-Carnitine [periplasm]
   Genes: BWG_RS06685 or BWG_RS10995 or BWG_RS04355 or BWG_RS01230
   Rhea 35067, 35068; MetaNetX MNXR96904

231. Dihydroxyphenylacetaldehyde transport via diffusion (extracellular to periplasm)
   3,4-Dihydroxyphenylacetaldehyde [extracellular space] ⇌ 3,4-Dihydroxyphenylacetaldehyde [periplasm]
   Genes: BWG_RS01230 or BWG_RS04355 or BWG_RS06685 or BWG_RS10995
   MetaNetX MNXR94848

232. Cytidine transport via diffusion (extracellular to periplasm)
   Cytidine [extracellular space] ⇌ Cytidine [periplasm]
   Genes: BWG_RS01230 or BWG_RS04355 or BWG_RS06685 or BWG_RS10995
   MetaNetX MNXR97043

233. 3AMP transport via diffusion (extracellular to periplasm)
   3 AMP [extracellular space] ⇌ 3 AMP [periplasm]
   Genes: BWG_RS01230 or BWG_RS04355 or BWG_RS06685 or BWG_RS10995
   MetaNetX MNXR94857

234. Glycerol-3-phosphate transport via diffusion (extracellular to periplasm)
   Glycerol 3-phosphate [extracellular space] ⇌ Glycerol 3-phosphate [periplasm]
   Genes: BWG_RS01230 or BWG_RS04355 or BWG_RS06685 or BWG_RS10995
   Rhea 34969, 34967; MetaNetX MNXR100308

235. D-glycerate transport via diffusion (extracellular to periplasm)
   (R)-Glycerate [extracellular space] ⇌ (R)-Glycerate [periplasm]
   Genes: BWG_RS01230 or BWG_RS04355 or BWG_RS06685 or BWG_RS10995
   MetaNetX MNXR100323

236. Nitrate transport via diffusion (extracellular to periplasm)
   Nitrate [extracellular space] ⇌ Nitrate [periplasm]
   Genes: BWG_RS06685 or BWG_RS01230 or BWG_RS04355 or BWG_RS10995
   Rhea 34924, 34926; MetaNetX MNXR101992

237. Meso-2,6-Diaminoheptanedioate transport via diffusion (extracellular to periplasm)
   Meso-2,6-Diaminoheptanedioate [extracellular space] ⇌ Meso-2,6-Diaminoheptanedioate [periplasm]
   Genes: BWG_RS01230 or BWG_RS04355 or BWG_RS06685 or BWG_RS10995
   MetaNetX MNXR94741

238. L-carnitine transport via diffusion (extracellular to periplasm)
   L-Carnitine [extracellular space] ⇌ L-Carnitine [periplasm]
   Genes: BWG_RS01230 or BWG_RS04355 or BWG_RS06685 or BWG_RS10995
   Rhea 34962, 34960; MetaNetX MNXR96906

239. 3CMP transport via diffusion (extracellular to periplasm)
   3 CMP [extracellular space] ⇌ 3 CMP [periplasm]
   Genes: BWG_RS01230 or BWG_RS04355 or BWG_RS06685 or BWG_RS10995
   MetaNetX MNXR94861

240. 3GMP transport via diffusion (extracellular to periplasm)
   Guanosine 3 phosphate [extracellular space] ⇌ Guanosine 3 phosphate [periplasm]
   Genes: BWG_RS04355 or BWG_RS06685 or BWG_RS10995 or BWG_RS01230
   MetaNetX MNXR94868

241. D-lactate transport via diffusion (extracellular to periplasm)
   D-Lactate [extracellular space] ⇌ D-Lactate [periplasm]
   Genes: BWG_RS01230 or BWG_RS04355 or BWG_RS06685 or BWG_RS10995
   MetaNetX MNXR97840

242. Guanosine transport via diffusion (extracellular to periplasm)
   Guanosine [extracellular space] ⇌ Guanosine [periplasm]
   Genes: BWG_RS01230 or BWG_RS04355 or BWG_RS06685 or BWG_RS10995
   MetaNetX MNXR100433

243. Cytosine transport via diffusion (extracellular to periplasm)
   Cytosine [extracellular space] ⇌ Cytosine [periplasm]
   Genes: BWG_RS01230 or BWG_RS04355 or BWG_RS06685 or BWG_RS10995
   MetaNetX MNXR96928

244. Glutathione (ox) transport via diffusion (extracellular to periplasm)
   Oxidized glutathione [extracellular space] ⇌ Oxidized glutathione [periplasm]
   Genes: BWG_RS01230 or BWG_RS04355 or BWG_RS06685 or BWG_RS10995
   MetaNetX MNXR100443

245. Nitric oxide transport via diffusion (extracellular to periplasm)
   Nitric oxide [extracellular space] ⇌ Nitric oxide [periplasm]
   Genes: BWG_RS01230 or BWG_RS04355 or BWG_RS06685 or BWG_RS10995
   MetaNetX MNXR101998

246. Glycolate transport via diffusion (extracellular to periplasm)
   Glycolate [extracellular space] ⇌ Glycolate [periplasm]
   Genes: BWG_RS01230 or BWG_RS04355 or BWG_RS06685 or BWG_RS10995
   Rhea 29448, 29450; MetaNetX MNXR100333

247. Phospho-L-threonine transport via diffusion (extracellular to periplasm)
   L-Threonine O-3-phosphate [extracellular space] ⇌ L-Threonine O-3-phosphate [periplasm]
   Genes: BWG_RS01230 or BWG_RS04355 or BWG_RS06685 or BWG_RS10995
   MetaNetX MNXR104845

248. L-threonine transport via diffusion (extracellular to periplasm)
   L-Threonine [extracellular space] ⇌ L-Threonine [periplasm]
   Genes: BWG_RS01230 or BWG_RS04355 or BWG_RS06685 or BWG_RS10995
   Rhea 35022, 35020; MetaNetX MNXR104852

249. Thiosulfate transport via diffusion (extracellular to periplasm)
   Thiosulfate [extracellular space] ⇌ Thiosulfate [periplasm]
   Genes: BWG_RS01230 or BWG_RS04355 or BWG_RS06685 or BWG_RS10995
   Rhea 32808, 32810; MetaNetX MNXR104966

250. Tetracycline transport via diffusion (extracellular to periplasm)
   Tetracycline [extracellular space] ⇌ Tetracycline [periplasm]
   Genes: BWG_RS06685 or BWG_RS10995 or BWG_RS04355 or BWG_RS01230
   Rhea 35242, 35240; MetaNetX MNXR104976

251. Tungstate transport via diffusion (extracellular to periplasm)
   Tungstate [extracellular space] ⇌ Tungstate [periplasm]
   Genes: BWG_RS10995 or BWG_RS06685 or BWG_RS01230 or BWG_RS04355
   Rhea 32842, 32841; MetaNetX MNXR104979

252. Glutathione transport via diffusion (extracellular to periplasm)
   Reduced glutathione [extracellular space] ⇌ Reduced glutathione [periplasm]
   Genes: BWG_RS01230 or BWG_RS04355 or BWG_RS06685 or BWG_RS10995
   MetaNetX MNXR100449

253. Tyramine transport via diffusion (extracellular to periplasm)
   Tyramine [extracellular space] ⇌ Tyramine [periplasm]
   Genes: BWG_RS01230 or BWG_RS04355 or BWG_RS06685 or BWG_RS10995
   MetaNetX MNXR104985

254. Glycerol transport via diffusion (extracellular to periplasm)
   Glycerol [extracellular space] ⇌ Glycerol [periplasm]
   Genes: BWG_RS01230 or BWG_RS04355 or BWG_RS06685 or BWG_RS10995
   Rhea 29676, 29678; MetaNetX MNXR100343

255. Thymine transport via diffusion (extracellular to periplasm)
   Thymine [extracellular space] ⇌ Thymine [periplasm]
   Genes: BWG_RS04355 or BWG_RS06685 or BWG_RS10995 or BWG_RS01230
   MetaNetX MNXR104853

256. Superoxide anion transport via diffusion (extracellular to periplasm)
   Superoxide anion [extracellular space] ⇌ Superoxide anion [periplasm]
   Genes: BWG_RS06685 or BWG_RS10995 or BWG_RS01230 or BWG_RS04355
   MetaNetX MNXR102089

257. Oxygen transport via diffusion (extracellular to periplasm)
   O2 [extracellular space] ⇌ O2 [periplasm]
   Genes: BWG_RS01230 or BWG_RS04355 or BWG_RS06685 or BWG_RS10995
   MetaNetX MNXR102090

258. Phopho-L-tyrosine transport via diffusion (extracellular to periplasm)
   Phosphotyrosine [extracellular space] ⇌ Phosphotyrosine [periplasm]
   Genes: BWG_RS10995 or BWG_RS01230 or BWG_RS04355 or BWG_RS06685
   MetaNetX MNXR104999

259. L-tyrosine transport via diffusion (extracellular to periplasm)
   L-Tyrosine [extracellular space] ⇌ L-Tyrosine [periplasm]
   Genes: BWG_RS01230 or BWG_RS04355 or BWG_RS06685 or BWG_RS10995
   MetaNetX MNXR105002

260. Copper (Cu+2) transport via diffusion (extracellular to periplasm)
   Copper [extracellular space] ⇌ Copper [periplasm]
   Genes: BWG_RS10995 or BWG_RS01230 or BWG_RS04355 or BWG_RS06685
   Rhea 28705, 28706; MetaNetX MNXR96951

261. Decanoate transport via diffusion (extracellular to periplasm)
   Decanoate (n-C10:0) [extracellular space] ⇌ Decanoate (n-C10:0) [periplasm]
   Genes: BWG_RS01230 or BWG_RS04355 or BWG_RS06685 or BWG_RS10995
   MetaNetX MNXR97181

262. 3-hydroxypropionate transport via diffusion (extracellular to periplasm)
   3-Hydroxypropanoate [extracellular space] ⇌ 3-Hydroxypropanoate [periplasm]
   Genes: BWG_RS06685 or BWG_RS04355 or BWG_RS10995 or BWG_RS01230
   Rhea 34951, 34953; MetaNetX MNXR94904

263. D-Alanine transport via diffusion (extracellular to periplasm)
   D-Alanine [extracellular space] ⇌ D-Alanine [periplasm]
   Genes: BWG_RS01230 or BWG_RS04355 or BWG_RS06685 or BWG_RS10995
   MetaNetX MNXR95702

264. DAMP transport via diffusion (extracellular to periplasm)
   DAMP [extracellular space] ⇌ DAMP [periplasm]
   Genes: BWG_RS01230 or BWG_RS04355 or BWG_RS06685 or BWG_RS10995
   MetaNetX MNXR97136

265. GTP transport via diffusion (extracellular to periplasm)
   GTP [extracellular space] ⇌ GTP [periplasm]
   Genes: BWG_RS01230 or BWG_RS04355 or BWG_RS06685 or BWG_RS10995
   MetaNetX MNXR100462

266. Octanoate transport via diffusion (extracellular to periplasm)
   Octanoate (n-C8:0) [extracellular space] ⇌ Octanoate (n-C8:0) [periplasm]
   Genes: BWG_RS01230 or BWG_RS04355 or BWG_RS06685 or BWG_RS10995
   Rhea 29761, 29762; MetaNetX MNXR99126

267. UDP-N-acetyl-D-glucosamine transport via diffusion (extracellular to periplasm)
   UDP-N-acetyl-D-glucosamine [extracellular space] ⇌ UDP-N-acetyl-D-glucosamine [periplasm]
   Genes: BWG_RS01230 or BWG_RS04355 or BWG_RS06685 or BWG_RS10995
   MetaNetX MNXR105021

268. 1,5-Diaminopentane transport via diffusion (extracellular to periplasm)
   1,5-Diaminopentane [extracellular space] ⇌ 1,5-Diaminopentane [periplasm]
   Genes: BWG_RS01230 or BWG_RS04355 or BWG_RS06685 or BWG_RS10995
   MetaNetX MNXR97147

269. Hydrogen peroxide transport via diffusion (external)
   Hydrogen peroxide [extracellular space] ⇌ Hydrogen peroxide [periplasm]
   Genes: BWG_RS01230 or BWG_RS04355 or BWG_RS06685 or BWG_RS10995
   MetaNetX MNXR98640

270. H2s transport via diffusion (extracellular to periplasm)
   Hydrogen sulfide [extracellular space] ⇌ Hydrogen sulfide [periplasm]
   Genes: BWG_RS01230 or BWG_RS04355 or BWG_RS06685 or BWG_RS10995
   MetaNetX MNXR100494

271. Hydrogen transport via diffusion (extracellular to periplasm)
   Hydrogen [extracellular space] ⇌ Hydrogen [periplasm]
   Genes: BWG_RS01230 or BWG_RS04355 or BWG_RS06685 or BWG_RS10995
   MetaNetX MNXR100495

Subsystem: Transport, Outer Membrane Porin